Ligands:
1. Approved drug: sibeprenlimab (antibody, binding, selective; pKd 12.0; human; PMID 31027890)
2. Approved drug: telitacicept (fusion protein, binding; human; PMID 34519594)
3. zigakibart (antibody, binding; pEC50 9.1; human)
4. povetacicept (fusion protein, binding, selective; pKd 12.0; human)

Target: APRIL